# FadR regulon

Organism: Shewanella sp MR-7
Source: RegPrecise 3
Regulator type: Transcription factor
Regulation mode: repressor (activator)
Size: 7 genes in 6 operons
Method: comparative genomics reconstruction; positions are relative to the first gene's start codon

Regulated operons:
- SO4716. Site: AACTGGCCAGACCTGTT at -92 (score 5.3). Genes: SO4716 (Shewmr7_3964): Acetyltransferase, GNAT family.
- fadL. Sites: ATCTGGCCAGACCATTC at -196 (score 4.8); ATCTGGTCGGACTTGTT at -125 (score 5.1). Genes: fadL (Shewmr7_1462): Long-chain fatty acid transport protein.
- fadI-fadJ. Site: TAATGGTCAGACCTGTT at -113 (score 5.2). Genes: fadI (Shewmr7_1472): FadI component of anaerobic fatty acid oxidation complex; fadJ (Shewmr7_1473): FadJ component of anaerobic fatty acid oxidation complex.
- SO0572. Site: TTCTGGCCTGACCAGTA at -29 (score 4.9). Genes: SO0572 (Shewmr7_3457): Enoyl-CoA hydratase (EC 4.2.1.17).
- fadR. Site: CTCTGGTATGATCAGTG at -53 (score 3.4). Genes: fadR (Shewmr7_1643): Transcriptional regulator for fatty acid degradation FadR, GntR family.
- fadE. Site: CACAGGTCAGACCACAA at -94 (score 4.2). Genes: fadE (Shewmr7_2223): Acyl-CoA dehydrogenase, short-chain specific (EC 1.3.99.2).

Biological process: Fatty acid degradation
Effector: Palmitoyl-CoA; Oleoyl-CoA
Regulator family: GntR/Others
Regulator locus tag: Shewmr7_1643
Regulog: FadR - Shewanellaceae
